Transport systems of one family in the Transporter Classification Database (Porters (uniporters, symporters, antiporters)).

High-affinity oxidase-dependent plasma membrane Fe2+-Fe3+ uptake transporter, Ftr1 of 404 aas and 7 TMSs in a 3 + 3 + 1 TMS arrangement with the N-terminus out and the C-termius in (Severance et al. 2004). There are two REXLE (Arg-Glu-Xaa-Leu-Glu) motifs in transmembrane domains 1 and 4, both essential for transport activity, implying the presence of a 3 TMS repeat ((Severance et al. 2004)). Ftr1 may be a "transceptor", combining transport and receptor functions (Diallinas 2017). Bacterial redox-dependent iron transporters with an emphasis on FtrABCD have been reviewed (Banerjee et al. 2022).
  Example: Fet3 and Ftr1 of Saccharomyces cerevisiae Fet3 (aka Fet3p) (multicopper ferrooxidase) Ftr1 (Fe3+ transporter) [Yeast; bacteria?]
  Substrates: iron(2+), iron(3+)
  Proteins: FET3 (P38993) - Iron transport multicopper oxidase FET3 - Saccharomyces cerevisiae (strain ATCC 204508 / S288c) (Baker's yeast) - 1 TMS - Cell membrane / Single-pass type I membrane protein / Extracellular side; FTR1 (P40088) - Plasma membrane iron permease - Saccharomyces cerevisiae (strain ATCC 204508 / S288c) (Baker's yeast) - 7 TMS - Membrane / Multi-pass membrane protein
  Structures: 1ZPU
  PMIDs: 8293473, 9169872, 7836366, 9722559, 11389633, 12009907, 10694398, 14562106, 17287358, 16230618, 9169868, 8599111, 15665377

Iron-repressible Fe2+ uptake porter, FTR1 (Ziegler et al. 2011)
  Example: Ftr1 of Candida albicans [Yeast]
  Substrates: iron(2+)
  Protein: Q9P8U9 - Ftr1 - Candida albicans (Yeast) - 7 TMS - Cell outer membrane
  PMIDs: 10807578

Iron-inducible Fe2+ uptake porter, FTR2YeastFtr2 of Candida albicans
  Substrates: iron(2+)
  Protein: Q9P8U8 - Ftr2 - Candida albicans (Yeast) - 7 TMS - Cell outer membrane
  PMIDs: 10807578, 19465905

High-affinity oxidase-dependent vacuolar Fe2+-Fe3+ uptake transporter (Singh et al. 2006)
  Example: Fet5p and Fth1p of Saccharomyces cerevisiae Fet5p (multicopper ferrooxidase) (NP_116612) Fth1p (Fe3+ transporter) (NP_009766) [Yeast]
  Substrates: iron(2+), iron(3+)
  Proteins: FTH1 (P38310) - Iron transporter FTH1 - Saccharomyces cerevisiae (strain ATCC 204508 / S288c) (Baker's yeast) - 7 TMS - Vacuole membrane / Multi-pass membrane protein; FET5 (P43561) - Iron transport multicopper oxidase FET5 - Saccharomyces cerevisiae (strain ATCC 204508 / S288c) (Baker's yeast) - 1 TMS - Cell membrane / Single-pass membrane protein
  PMIDs: 7670463, 9413439, 10608875, 14562106, 8368014, 7813418, 16847258, 17287358, 17563356, 18407956

High-affinity oxidase-dependent plasma membrane Fe2+-Fe3+ uptake transporter, Fio1/Fip1 (Frp1) (Singh et al., 2006). Metalloreductase responsible for reducing extracellular iron and copper prior to import. It catalyzes the reductive uptake of Fe3+-salts and Fe3+ bound to catecholate or hydroxamate siderophores. Fe3+ is reduced to Fe2+, which then dissociates from the siderophore and can be imported by the high-affinity Fe2+ transport complex in the plasma membrane. Fio1 is a multicopper oxidase that contains three cupredoxin domains with eleven candidate iron-binding ligands, whereas Frp1 harbors a ferric reductase domain with three-candidate heme-binding ligands. The complex also participates in Cu2+ reduction and Cu+ uptake (Ahmad et al. 2022).
  Example: Fio1 and Fip1 of Schizosaccharomyces pombe Fio1 (multicopper ferrooxidase) (Q09920) Fip1 (Fe3+ transporter) (Q09919) [Yeast]
  Substrates: iron(2+), iron(3+)
  Proteins: fip1 (Q09919) - Plasma membrane iron permease - Schizosaccharomyces pombe (strain 972 / ATCC 24843) (Fission yeast) - 7 TMS - Membrane / Multi-pass membrane protein; fio1 (Q09920) - Iron transport multicopper oxidase fio1 - Schizosaccharomyces pombe (strain 972 / ATCC 24843) (Fission yeast) - Cell membrane / Single-pass type I membrane protein / Extracellular side
  PMIDs: 11859360, 8995275, 18257517

Iron transporter, Ftr1 (541 aas) (La Fontaine et al., 2002). FTR1, like its orthologue in S. cerevisiae (9.A.10.1.1), has an exocytoplasmic iron channeling motif and two potential iron permeation motifs in membrane-spanning regions (Terzulli and Kosman 2010).
  Example: Ftr1 of Chlamydomonas reinhardtii (AAM45938) [Algae]
  Substrates: iron(2+)
  Protein: Q8LL16 - Iron transporter Ftr1 - Chlamydomonas reinhardtii - 7 TMS - Cell membrane / Multi-pass membrane protein
  PMIDs: 12455693, 17932292

The Ftr1/Fet3 high-affinity iron uptake system (Larrondo et al., 2007)BacteriaFtr1/Fet3 of Phanerochaete chrysosporium Ftr1 (Q1P9T0) Fet3 (Q1P9T1)
  Substrates: iron atom
  Proteins: Q1P9T0 - Ftr1 - Phanerochaete chrysosporium (White-rot fungus) (Sporotrichum pruinosum) - 7 TMS - Mitochondrion membrane / Multi-pass membrane protein; Q1P9T1 - Fet3 - Phanerochaete chrysosporium (White-rot fungus) (Sporotrichum pruinosum) - 1 TMS - Mitochondrion membrane / Multi-pass membrane protein
  PMIDs: 17526834

High affinity iron permease, CaFtr1 (Jung et al. 2008)
  Example: CaFtr1 of Cryptococcus neoformans (Q5KJQ5) [Yeast]
  Substrates: iron atom
  Protein: CNC05700 (Q5KJQ5) - CaFtr1 - Cryptococcus neoformans (Filobasidiella neoformans) - 7 TMS - Secreted
  PMIDs: 15653466

The lead (Pb2+) uptake porter, PbrTBacteriaPbrT of Ralstonia metallidurans CH34 (gbCAC28871)
  Substrates: lead(2+)
  Protein: Q58AJ4 - PbrT - Ralstonia metallidurans (strain CH34) - 7 TMS - Cell membrane / Multi-pass membrane protein
  PMIDs: 7766206, 11544228

The high-affinity oxidase-dependent iron (ferric/ferrous) transporter, FTR-ChpA
  Example: FTR-ChpA of Brucella melitensis FTR (AAL54125) [Bacteria]
  Substrates: iron(2+), iron(3+)
  Protein: Q8YBL6 - FTR-ChpA - Brucella melitensis - 7 TMS - Cell membrane / Multi-pass membrane protein
  PMIDs: 11756688

The acid-induced, low pH, ferrous iron (Fe2+) uptake transporter, EfeUOB (YcdN); cryptic in E. coli K12 (Cao et al. 2007; Grosse et al., 2006)
  Example: EfeUOB of E. coli O157:H5 EfeU - P75901 EfeO (periplasmic cupredoxin domain containing protein) - P0AB24 EfeB (peroxidase) - P31545 [Bacteria]
  Substrates: iron(2+)
  Proteins: efeO (P0AB24) - Iron uptake system component EfeO - Escherichia coli (strain K12) - Periplasm; efeB (P31545) - Deferrochelatase - Escherichia coli (strain K12) - Periplasm; efeU (P75901) - Putative inactive ferrous iron permease EfeU - Escherichia coli (strain K12) - 6 TMS - Cell inner membrane / Multi-pass membrane protein
  Structures: 2WX6, 2WX7, 2Y4D, 2Y4E, 2Y4F
  PMIDs: 8905232, 9278503, 16738553, 10493123, 16551627, 8444794, 17218314

The Ftr1 (integral membrane transporter)/ P19 (periplasmic iron binding protein) iron uptake system. P19 has distinct copper and iron binding sites and exhibits an immunoglobulin-like fold (Chan et al., 2010).
  Example: Ftr1/P19 of Campylobacter jejuni Ftr1 (Q5HSD5) P19 (Q0P7X0) [Bacteria]
  Substrates: iron atom
  Proteins: Q5HSD5 - Iron permease, FTR1 family - Campylobacter jejuni (strain RM1221) - 8 TMS; Q0P7X0 - Periplasmic protein p19 - Campylobacter jejuni - 1 TMS
  PMIDs: 15660156, 10688204

Ferrous iron uptake permease, EfeU
  Example: EfeU of Bacillus subtilis [Bacteria]
  Substrates: iron atom
  Protein: efeU (P39595) - Iron permease EfeU - Bacillus subtilis (strain 168) - 7 TMS - Cell membrane / Multi-pass membrane protein
  PMIDs: 7934828, 9384377, 19383706, 16672620

High affinity Fe2+/Pb2+ permease-like protein.
  Example: Permease of Thermobaculum terrenum [Bacteria]
  Substrates: lead(2+), iron(2+)
  Protein: D1CHK8 - High-affinity Fe2+/Pb2+ permease-like protein - Thermobaculum terrenum (strain ATCC BAA-798 / YNP1) - 8 TMS

Pb2+ uptake porter of 643 aas, PbtT or FTR1 (Hložková et al. 2013).
  Example: PbtT of Achromobacter xylosoxidans [Proteobacteria]
  Substrates: lead(2+)
  Protein: E3HXW9 - Iron permease FTR1 family protein 2 - Achromobacter xylosoxidans (strain A8) - 6 TMS

Ftr1 protein of 276 aas and 8 TMSs
  Example: Ftr1 protein of Aeropyrum pernix [Crenarchaea]
  Protein: Q9Y8Z4 - FTR1 family protein - Aeropyrum pernix (strain ATCC 700893 / DSM 11879 / JCM 9820 / NBRC 100138 / K1) - 8 TMS

Siderophore-independent iron uptake porter, FtrCAB: FtrC (280 aas, 7 TMSs)/FtrA (183 aas; 1 TMS)/FtrB (110 aas, 0 TMSs) (Mathew et al. 2014). Functions with FtrD, an iron-sulfur cluster-containing ferredoxin of 465 aas.
  Example: FtrCAB of Burkholderia cenocepacia [Proteobacteria]
  Substrates: iron atom
  Proteins: G7HJF7 - High-affinity iron permease - Burkholderia cenocepacia H111 - 7 TMS; G7HJF5 - Periplasmic protein p19 involved in high-affinity Fe2+ transport - Burkholderia cenocepacia H111 - 1 TMS; G7HJF6 - Putative exported protein - Burkholderia cenocepacia H111

Dipartite iron uptake system, FetM (646 aas; 8 TMSs in a 1 + 7 TMS arrangement)/FetP (a periplasmic protein that enhances iron uptake by FetM) (Koch et al. 2011). FetP binds Cu2+ and Mn2+ at two different sites, 1.3 Å apart, in this homodimeric protein, and the 3-d structure with Cu2+ bound to each of the two subunits reveals different geometries at the two sites. FetMP may be an iron permease with an iron scavenging function, and possibly also an iron reducing function (Koch et al. 2011).
  Example: FetMP of E. coli [Proteobacteria]
  Substrates: iron atom
  Proteins: B3HWD6 - High-affinity Fe2+/Pb2+ permease - Escherichia coli F11 - 8 TMS; K3SRD7 - 19 kDa periplasmic protein - Escherichia coli EC1865 - 1 TMS

Putative heavy metal transporter, Ftr1/Tp34 or Tpd, (TP0972/TP0971). Ftr1 has 448 aas with 9 TMSs while Tp34 has 204 aas with 1 N-terminal TMSs. This antigen is a pathogen-specific membrane immunogen. This periplasmic dimeric protein binds human lactoferrin with submicromolar affinity with a stoichiometry of 2:1 (Deka et al. 2007). It's 3-d structure (1.9 Å resolution) reveals two metal binding sites per monomer with zinc bound to both sites (Deka et al. 2007).
  Example: Ftr1/Tdp of Treponema pallidum
  Substrates: metal cation
  Protein: TPANIC_RS04785 (O83937) - Conserved hypothetical integral membrane protein - Treponema pallidum (strain Nichols) - 9 TMS

Hypothetical protein of 208 aas
  Example: HP of Sulfolobus islandicus [Archaea]
  Protein: C3NJW5 - Uncharacterized protein - Sulfolobus islandicus (strain Y.N.15.51 / Yellowstone #2) - 7 TMS

Manganese ion transporter, MntH of 250 aas and 6 - 7 TMSs.
  Example: MntH of Rhizobium leguminosarum [α-Proteobacteria]
  Substrates: manganese(2+)
  Protein: C6B766 - MntH manganese transporter protein - Rhizobium leguminosarum bv. trifolii (strain WSM1325) - 7 TMS

Hypothetical protein
  Example: HP of Sulfolobus acidocaldarius [Archaea]
  Protein: Q4J7V8 - Conserved Archaeal membrane protein - Sulfolobus acidocaldarius (strain ATCC 33909 / DSM 639 / JCM 8929 / NBRC 15157 / NCIMB 11770) - 7 TMS

This is The Iron/Lead Transporter (ILT) Family (TC 2.A.108).